Candidate Homo sapiens genes, from OCR of the figure and alias matching: FH

Caption: a Mapping of TCA cycle metabolism pathway genes mRNA level under N-acetylglucosamine, glucose or glycerol condition. b Intracellular citric acid concentration of S. marcescens Db11 when growing on N-acetylglucosamine, glucose or glycerol. c Intracellular isocitric acid concentration of S. marcescens Db11 when growing on N-acetylglucosamine, glucose or glycerol
Paper: Metabolic characterization of the chitinolytic bacterium Serratia marcescens using a genome-scale metabolic model. Qiang Yan, et al. BMC Bioinformatics. 2019;20:227. PMC6501404, F4
Pathway figure: a Mapping of TCA cycle metabolism pathway genes mRNA level under N-acetylglucosamine, glucose or glycerol condition
